Histone Deacetylase Inhibitor-Induced Autophagy in Tumor Cells: Implications for p53
PMC5618532

Text mining of the figure suggests these Homo sapiens genes: BAX, TSC2, BCL2, MTOR, ULK1
